Organism: Psychromonas ingrahamii (strain DSM 17664 / CCUG 51855 / 37)

Member: Acyl carrier protein, gene acpP (Ping_1090), UniProt A1STW4
  Location: Cytoplasm
  Function: Carrier of the growing fatty acid chain in fatty acid biosynthesis.
  Evidence for the pathway: by sequence model
Member: Beta-ketoacyl-[acyl-carrier-protein] synthase III, gene fabH (Ping_1087), UniProt A1STW1, EC 2.3.1.180
  malonyl-[ACP] + acetyl-CoA + H(+) = 3-oxobutanoyl-[ACP] + CO2 + CoA [RHEA:12080]
  Location: Cytoplasm
  Evidence for the pathway: by sequence model
Member: Enoyl-[acyl-carrier-protein] reductase [NADH], gene fabV (Ping_0610), UniProt A1SSJ9, EC 1.3.1.9
  a 2,3-saturated acyl-[ACP] + NAD(+) = a (2E)-enoyl-[ACP] + NADH + H(+) [RHEA:10240]
  Evidence for the pathway: by sequence model

Pathway: fatty acid biosynthesis (lipid metabolism) in Psychromonas ingrahamii (strain DSM 17664 / CCUG 51855 / 37).
